The DUF2860 Putative Beta Barrel Porin (DUF2860) Family (TC 9.B.167)

Transporter Classification Database family. Class 9: Incompletely Characterized Transport Systems; subclass 9.B: Putative transport proteins.

The DUF2860 family consists of putative beta barrel proteins, usually with 300 - 350 aas, an N-terminal signal sequence and predicted 14 β-TMSs, although some family members may have differeing numbers of TMSs. These proteins are found predominantly in proteobacteria.